Reaction: diphosphate + 3 H(+) + beta-cubebene = farnesyl diphosphate
Mass and charge balanced.
Compounds:
- diphosphate (MNXM11; chebi:33019), HO7P2, charge -3, SMILES [H]OP(=O)([O-])OP(=O)([O-])[O-]
- H(+) (MNXM1; mnx:PROTON), H, charge 1, SMILES [H+]
- beta-cubebene (MNXM731139; chebi:10363), C15H24, charge 0, SMILES C=C1CC[C@@]23[C@@H]([C@@H]12)[C@H](C(C)C)CC[C@H]3C
- farnesyl diphosphate (MNXM1363834; chebi:50277), C15H28O7P2, charge 0, SMILES CC(C)=CCCC(C)=CCCC(C)=CCOP(=O)(O)OP(=O)(O)O

The same reaction in each source database:
- SABIO-RK: trans,trans-Farnesyl diphosphate = Diphosphate + beta-Cubebene

Names: beta-cubebene synthase
EC numbers: 4.2.3.128 (beta-cubebene synthase)
Source identifiers: SABIO-RK 14210
MetaNetX MNXR196299
